valinomycin biosynthetic gene cluster from Streptomyces tsusimaensis (MIBiG BGC0000453)

Organism: Streptomyces tsusimaensis (NCBI taxon 285482)
Biosynthetic class: NRPS, Type I
Locus: DQ174261.1. Evidence linking the locus to the compound: Knock-out studies
Annotation: completeness complete, quality questionable.

Compounds
- valinomycin: C54H90N6O18, 1110.6312 Da; SMILES CC(C)[C@@H]1NC(=O)C(C)OC(=O)[C@H](NC(=O)[C@H](OC(=O)[C@@H](NC(=O)[C@H](C)OC(=O)[C@H](NC(=O)[C@H](OC(=O)[C@@H](NC(=O)[C@H](C)OC(=O)[C@H](NC(=O)[C@H](OC1=O)C(C)C)C(C)C)C(C)C)C(C)C)C(C)C)C(C)C)C(C)C)C(C)C; bioactivity: antibacterial, antifungal, antiviral, cytotoxic, insecticidal; database ids npatlas:NPA06953

Assembly line
Modules named Unk have no recorded position, so they may be out of order or listed twice.
Module Unk01 on 76884874 (NRPS type1): adenylation selecting 2-ketoisovaleric acid
Module Unk02 on 76884874 (NRPS type1): adenylation selecting valine
Module Unk03 on 76884875 (NRPS type1): adenylation selecting pyruvic acid

Genes, in cluster order
- ABA59532.1: putative conserved protein. predicted role: biosynthetic, additional; domains PhyH
- ABA59533.1: putative conserved protein
- ABA59534.1: TetR-family regulatory protein. predicted role: regulatory
- ABA59535.1: unknown
- ABA59536.1: N5,N10-methylenetetrahydromethanopterin reductase. predicted role: biosynthetic, additional
- ABA59537.1: penicillin-binding protein
- ABA59538.1: putative conserved protein
- ABA59539.1: 7,8-didemethyl-8-hydroxy-5-deazariboflavin synthase. predicted role: biosynthetic, additional; domains PF04055
- ABA59540.1: putative conserved protein
- ABA59541.1: putative conserved protein
- ABA59542.1: necrosis inducing factor
- ABA59543.1: conserved membrane-associated protein
- ABA59544.1: transcriptional regulator
- ABA59545.1: putative conserved protein
- ABA59546.1: discrete type II thioesterase. predicted role: biosynthetic, additional; domain order Thioesterase
- 76884874 (ABA59547.1): NRPS. role: scaffold biosynthesis (shown by knock-out); domain order AMP-binding - PKS_KR - PP-binding - Condensation_LCL - AMP-binding - PCP - Epimerization - Condensation_DCL
- 76884875 (ABA59548.1): NRPS. role: scaffold biosynthesis (shown by knock-out); domain order CAL_domain - PKS_KR - PCP - Condensation_LCL - AMP-binding - PCP - Thioesterase
- ABA59549.1: putative transposase. predicted role: other

References: PMID 16511823